1-nitropyrene
Homo sapiens, Comparative Toxicogenomics Database, MeSH C032668

1-nitropyrene results in increased expression of mRNA:
- ABCE1, ADAMTS1, ADGRG6, AFF4, AFTPH, ALCAM, ANTXR2, ARFIP1, ASNS, ATP8B1, BMPER, C5orf34, CBS, CCDC18, CCN2, CCND1, CDH13, CDK17, CEBPG, COMMD3, CORO1C, CTH, CXCL1, CXCL2, DDIT3, DKK1, DLC1, DMTF1, DNER, DUSP10, DUSP6, EHHADH, EIF4EBP1, ESM1, ETV5, EVI2A, EXOC5, F3, FGF5, G0S2, GARS1, GDAP1, GLIPR1, GOLGA4, GPT2, GREM1, HBEGF, HIF1A, HMGA2, IARS1, IFRD1, IL6, INA, INHBB, INPP4B, IPO7, KCTD15, KRT34, LCOR, LIG4, LMAN1, LURAP1L, MAK16, MAPK6, MARS1, MLPH, MOB4, MOCOS, MOSPD1, MTHFD1L, MTMR2, NOC3L, NRG1, NT5E, OASL, OSBPL6, OXR1, PCK2, PICALM, PIK3C2A, POLA1, PRKAA1, PRKAR1A, PRKCH, PRMT3, PSAT1, PSMD5, PSME4, PTCD2, PTHLH, PTPRB, RANBP6, RASA2, RIOX2, RND3, DDI2, SACS, SERPINB8, SERPINE1, SH3KBP1, SH3RF1, SLMAP, SMURF2, SNX14, STC2, TAGLN, TARS1, TAX1BP1, THBD, TMPO, TNF, TNPO1, TOP1, TOP2B, TRIB3, TRIM23, TRPM7, TRUB1, UBASH3B, USP15, VCAN, VIRMA, WARS1, WDFY3, XPOT, ZDHHC11, ZEB1, ZFP62 (PMID 19041380)
- BCL2A1, BIRC3, BMP2, CDKN1A, CSF2, EGR1, FOS, ICAM1, IRF1, JUN, NFKB1, SELE, WNT2 (PMID 21540303)
- ABCF1, CCL20, CCR4, CEBPB, CXCL10, CXCL11, CXCL3, CXCL5, IL1A, LTB (PMID 19428942)
- ATG7, MAP1LC3B (PMID 29078374)
- BAX, MDM2 (PMID 10837373)
- CYP1B1, EREG (PMID 21887816)
- CCL5 (PMID 19879285)
- CXCL8 (PMID 12393170)

1-nitropyrene results in decreased expression of mRNA:
- ANG, APCDD1, APOBEC3C, C1QTNF2, C1RL, CA6, CD14, CD8B, CDH1, CDH3, CEBPD, CENPB, CLU, CYP21A2, GAS1, GBP2, GSDMC, HABP2, IFITM1, ITGB4, LRRC17, NTN3, OAS1, PCDHB5, PDGFRB, PDGFRL, PDPN, PIR, PLAAT4, PLEKHB1, POLR2E, PSMB9, PTN, RAB20, RAB26, RAB34, RAMP1, SCNN1A, SECTM1, SNCA, SOX21, TACSTD2, TMT1A (PMID 19041380)
- CCL15, CCL17, CCL19, CCL21, CCL24, CCL26, CCR6, CCR7, CCR8, CXCL13, CXCL6, CXCR2, IFNA2, IL10RB, IL36RN, IL37, LTA, SPP1, XCR1 (PMID 19428942)
- ATP5PD, CEBPA, NDUFA1, NDUFA2, NDUFC2, NDUFS4 (PMID 29078374)
- BRCA1 (PMID 21540303)
- CXCL8 (PMID 23724284)

1-nitropyrene results in increased expression of protein:
- ATG7, MAP1LC3B (PMID 29078374)
- CDKN1A, MDM2 (PMID 22044530)
- HMOX1, PRKDC (PMID 28633978)
- CYP1B1 (PMID 37993079)
- HSPA5 (PMID 19460413)
- TP53 (PMID 10837373)

1-nitropyrene results in increased phosphorylation of protein:
- MAPK1, MAPK14, MAPK3, MAPK8 (PMID 37993079)

1-nitropyrene results in increased secretion of protein:
- IL1B, TNF (PMID 19041380)
- CXCL8 (PMID 19428942)

1-nitropyrene results in decreased expression of protein:
- GPX4, SLC7A11 (PMID 37993079)

1-nitropyrene results in increased expression of protein modified form:
- MDM2, TP53 (PMID 22044530)

1-nitropyrene results in increased activity of protein:
- NFKB1, RELA (PMID 12393170)

1-nitropyrene results in increased degradation of protein:
- CYP1A1 (PMID 16280210)

Interactions in context:
- ADRB2 protein promotes the reaction [1-nitropyrene results in increased secretion of CXCL8 protein] (PMID 24904980)
- 1-nitropyrene binds to and results in increased activity of AHR protein (PMID 28186253)
- [beta-Naphthoflavone binds to and results in increased activity of AHR protein] results in decreased susceptibility to [1-nitropyrene results in increased expression of TP53 protein] (PMID 22044530)
- [AKR1C1 protein results in increased degradation of 1-nitropyrene] which results in increased abundance of 1-aminopyrene (PMID 36399404)
- [AKR1C3 protein results in increased degradation of 1-nitropyrene] which results in increased abundance of 1-aminopyrene (PMID 36399404)
- 1-nitropyrene inhibits the reaction [Metribolone results in increased activity of AR protein] (PMID 18324785)
- 3-methyladenine inhibits the reaction [1-nitropyrene results in increased expression of ATG7 mRNA] (PMID 29078374)
- CEBPA protein inhibits the reaction [1-nitropyrene results in increased expression of ATG7 protein] (PMID 29078374)
- NDUFA1 protein inhibits the reaction [1-nitropyrene results in increased expression of ATG7 mRNA] (PMID 29078374)
- NDUFA1 protein inhibits the reaction [1-nitropyrene results in increased expression of ATG7 protein] (PMID 29078374)
- NDUFA2 protein inhibits the reaction [1-nitropyrene results in increased expression of ATG7 mRNA] (PMID 29078374)
- NDUFA2 protein inhibits the reaction [1-nitropyrene results in increased expression of ATG7 protein] (PMID 29078374)
- [Taurine co-treated with 3-methyladenine] inhibits the reaction [1-nitropyrene results in increased expression of ATG7 mRNA] (PMID 29078374)
- [3-methyladenine co-treated with Taurine] inhibits the reaction [1-nitropyrene results in decreased expression of ATP5PD mRNA] (PMID 29078374)
- TP53 affects the reaction [1-nitropyrene results in increased expression of BAX mRNA] (PMID 10837373)
- pifithrin results in decreased susceptibility to [1-nitropyrene results in increased expression of CDKN1A protein] (PMID 22044530)
- Tetrachlorodibenzodioxin results in decreased susceptibility to [1-nitropyrene results in increased expression of CDKN1A protein] (PMID 22044530)
- [Taurine co-treated with 3-methyladenine] inhibits the reaction [1-nitropyrene results in decreased expression of CEBPA mRNA] (PMID 29078374)
- 1,2-bis(2-aminophenoxy)ethane N,N,N',N'-tetraacetic acid acetoxymethyl ester inhibits the reaction [1-nitropyrene results in increased expression of CXCL8 mRNA] (PMID 24904980)
- ICI 118551 inhibits the reaction [1-nitropyrene results in increased secretion of CXCL8 protein] (PMID 24904980)
- N-((2-(hydroxyaminocarbonyl)methyl)-4-methylpentanoyl)-3-(2'-naphthyl)alanylalanine, 2-aminoethylamide inhibits the reaction [1-nitropyrene results in increased expression of CXCL8 mRNA] (PMID 21540303)
- NFKBIA protein inhibits the reaction [1-nitropyrene results in increased expression of CXCL8 mRNA] (PMID 12393170)
- 1-nitropyrene inhibits the reaction [Benzo(a)pyrene results in increased expression of CYP1A1 mRNA] (PMID 16280210)
- 1-nitropyrene inhibits the reaction [Benzo(a)pyrene results in increased expression of CYP1A1 protein] (PMID 16280210)
- 1-nitropyrene inhibits the reaction [Tetrachlorodibenzodioxin results in increased activity of CYP1A1 protein] (PMID 18493746)
- CYP1A1 protein affects the susceptibility to [Tetrachlorodibenzodioxin results in decreased susceptibility to [1-nitropyrene results in increased expression of TP53 protein]] (PMID 22044530)
- Dithiothreitol inhibits the reaction [1-nitropyrene results in increased degradation of CYP1A1 protein] (PMID 16280210)
- 1-nitropyrene inhibits the reaction [Tetrachlorodibenzodioxin results in increased activity of CYP1A2 protein] (PMID 18493746)
- CYP1A2 affects the reaction [1-nitropyrene results in increased mutagenesis of HPRT1 gene] (PMID 10727902)
- CYP1A2 affects the susceptibility to 1-nitropyrene (PMID 10727902)
- CYP1B1 protein promotes the reaction [1-nitropyrene results in decreased expression of GPX4 protein] (PMID 37993079)
- CYP1B1 protein promotes the reaction [1-nitropyrene results in decreased expression of SLC7A11 protein] (PMID 37993079)
- CYP1B1 protein promotes the reaction [1-nitropyrene results in increased phosphorylation of MAPK1 protein] (PMID 37993079)
- CYP1B1 protein promotes the reaction [1-nitropyrene results in increased phosphorylation of MAPK3 protein] (PMID 37993079)
- CYP1B1 protein results in increased metabolism of 1-nitropyrene (PMID 11525925)
- ferrostatin-1 inhibits the reaction [1-nitropyrene results in decreased expression of GPX4 protein] (PMID 37993079)
- Dicumarol inhibits the reaction [1-nitropyrene results in increased expression of HSPA5 protein] (PMID 19460413)
- nutlin 3 results in increased susceptibility to [1-nitropyrene results in increased expression of MDM2 protein] (PMID 22044530)
- nutlin 3 results in increased susceptibility to [1-nitropyrene results in increased expression of MDM2 protein modified form] (PMID 22044530)
- Tetrachlorodibenzodioxin results in decreased susceptibility to [1-nitropyrene results in increased expression of MDM2 protein] (PMID 22044530)
- Tetrachlorodibenzodioxin results in decreased susceptibility to [1-nitropyrene results in increased expression of MDM2 protein modified form] (PMID 22044530)
- TP53 affects the reaction [1-nitropyrene results in increased expression of MDM2 mRNA] (PMID 10837373)
- [Taurine co-treated with 3-methyladenine] inhibits the reaction [1-nitropyrene results in decreased expression of NDUFA1 mRNA] (PMID 29078374)
- 3-methyladenine inhibits the reaction [1-nitropyrene results in decreased expression of NDUFA2 mRNA] (PMID 29078374)
- Taurine promotes the reaction [3-methyladenine inhibits the reaction [1-nitropyrene results in decreased expression of NDUFA2 mRNA]] (PMID 29078374)
- [3-methyladenine co-treated with Taurine] inhibits the reaction [1-nitropyrene results in decreased expression of NDUFC2 mRNA] (PMID 29078374)
- [3-methyladenine co-treated with Taurine] inhibits the reaction [1-nitropyrene results in decreased expression of NDUFS4 mRNA] (PMID 29078374)
- 1-nitropyrene results in increased expression of and affects the localization of and results in increased activity of NFE2L2 protein (PMID 28633978)
- NFKBIA protein inhibits the reaction [1-nitropyrene results in increased activity of NFKB1 protein] (PMID 12393170)
- NFKBIA protein inhibits the reaction [1-nitropyrene results in increased activity of RELA protein] (PMID 12393170)
- ferrostatin-1 inhibits the reaction [1-nitropyrene results in decreased expression of SLC7A11 protein] (PMID 37993079)
- [Poly I-C binds to TLR3 protein] which affects the susceptibility to 1-nitropyrene (PMID 23458896)
- 2-(4-morpholinyl)-8-phenyl-4H-1-benzopyran-4-one inhibits the reaction [1-nitropyrene results in increased expression of TNF mRNA] (PMID 28633978)
- MK 2206 inhibits the reaction [1-nitropyrene results in increased expression of TNF mRNA] (PMID 28633978)
- 2-methyl-2H-pyrazole-3-carboxylic acid (2-methyl-4-o-tolylazophenyl)amide results in decreased susceptibility to [Tetrachlorodibenzodioxin results in decreased susceptibility to [1-nitropyrene results in increased expression of TP53 protein]] (PMID 22044530)
- nutlin 3 results in increased susceptibility to [1-nitropyrene results in increased expression of TP53 protein] (PMID 22044530)
- nutlin 3 results in increased susceptibility to [1-nitropyrene results in increased expression of TP53 protein modified form] (PMID 22044530)
- Tetrachlorodibenzodioxin results in decreased susceptibility to [1-nitropyrene results in increased expression of TP53 protein] (PMID 22044530)
- Tetrachlorodibenzodioxin results in decreased susceptibility to [1-nitropyrene results in increased expression of TP53 protein modified form] (PMID 22044530)
- Tetrachlorodibenzodioxin results in decreased susceptibility to [nutlin 3 results in increased susceptibility to [1-nitropyrene results in increased expression of TP53 protein]] (PMID 22044530)
- Tetrachlorodibenzodioxin results in decreased susceptibility to [nutlin 3 results in increased susceptibility to [1-nitropyrene results in increased expression of TP53 protein modified form]] (PMID 22044530)
- TP53 affects the susceptibility to 1-nitropyrene (PMID 10837373)

Effects on cell and tissue processes:
- 1-nitropyrene affects angiogenesis, in Trophoblasts, Cell Line, Transformed (PMID 37993079)
- 1-nitropyrene affects angiogenesis, in Placenta, Cell Line, Tumor (PMID 37993079)
- [1-nitropyrene affects angiogenesis] which results in decreased tube formation, in Trophoblasts, Cell Line, Transformed (PMID 37993079)
- [1-nitropyrene affects angiogenesis] which results in decreased tube formation, in Placenta, Cell Line, Tumor (PMID 37993079)
- ferrostatin-1 inhibits the reaction [1-nitropyrene results in decreased angiogenesis], in Trophoblasts, Cell Line, Transformed (PMID 37993079)
- ferrostatin-1 inhibits the reaction [1-nitropyrene results in decreased angiogenesis], in Placenta, Cell Line, Tumor (PMID 37993079)
- ferrostatin-1 inhibits the reaction [[1-nitropyrene results in decreased angiogenesis] which results in decreased tube formation], in Trophoblasts, Cell Line, Transformed (PMID 37993079)
- ferrostatin-1 inhibits the reaction [[1-nitropyrene results in decreased angiogenesis] which results in decreased tube formation], in Placenta, Cell Line, Tumor (PMID 37993079)
- 1-nitropyrene results in increased autophagosome assembly, in Bronchi, Epithelial Cells, Cytoplasm (PMID 29078374)
- 1-nitropyrene results in increased autophagy, in Bronchi, Epithelial Cells (PMID 29078374)
- 3-methyladenine inhibits the reaction [1-nitropyrene results in increased autophagy], in Bronchi, Epithelial Cells (PMID 29078374)
- CEBPA protein inhibits the reaction [1-nitropyrene results in increased autophagy], in Bronchi, Epithelial Cells (PMID 29078374)
- [Taurine co-treated with 3-methyladenine] inhibits the reaction [1-nitropyrene results in increased autophagy], in Bronchi, Epithelial Cells (PMID 29078374)
- 1-nitropyrene results in decreased cell chemotaxis, in Trophoblasts, Cell Line, Transformed (PMID 37993079)
- 1-nitropyrene results in decreased cell chemotaxis, in Placenta, Cell Line, Tumor (PMID 37993079)
- CYP1B1 protein promotes the reaction [1-nitropyrene results in decreased cell chemotaxis], in Trophoblasts, Cell Line, Transformed (PMID 37993079)
- CYP1B1 protein promotes the reaction [1-nitropyrene results in decreased cell chemotaxis], in Placenta, Cell Line, Tumor (PMID 37993079)
- ferrostatin-1 inhibits the reaction [1-nitropyrene results in decreased cell chemotaxis], in Trophoblasts, Cell Line, Transformed (PMID 37993079)
- ferrostatin-1 inhibits the reaction [1-nitropyrene results in decreased cell chemotaxis], in Placenta, Cell Line, Tumor (PMID 37993079)
- 1-nitropyrene results in decreased cell population proliferation, in Bronchi, Epithelial Cells (PMID 29078374)
- 1-nitropyrene results in decreased cell population proliferation, in Trophoblasts, Cell Line, Transformed (PMID 37993079)
- 1-nitropyrene results in decreased cell population proliferation, in Placenta, Cell Line, Tumor (PMID 37993079)
- CEBPA protein inhibits the reaction [1-nitropyrene results in decreased cell population proliferation], in Bronchi, Epithelial Cells (PMID 29078374)
- CYP1B1 protein promotes the reaction [1-nitropyrene results in decreased cell population proliferation], in Trophoblasts, Cell Line, Transformed (PMID 37993079)
- CYP1B1 protein promotes the reaction [1-nitropyrene results in decreased cell population proliferation], in Placenta, Cell Line, Tumor (PMID 37993079)
- 1-nitropyrene affects cellular iron ion homeostasis, in Trophoblasts, Cell Line, Transformed (PMID 37993079)
- 1-nitropyrene affects cellular iron ion homeostasis, in Placenta, Cell Line, Tumor (PMID 37993079)
- [1-nitropyrene affects cellular iron ion homeostasis] which results in increased abundance of Iron, in Trophoblasts, Cell Line, Transformed (PMID 37993079)
- [1-nitropyrene affects cellular iron ion homeostasis] which results in increased abundance of Iron, in Placenta, Cell Line, Tumor (PMID 37993079)
- CYP1B1 protein promotes the reaction [[1-nitropyrene affects cellular iron ion homeostasis] which results in increased abundance of Iron], in Trophoblasts, Cell Line, Transformed (PMID 37993079)
- CYP1B1 protein promotes the reaction [[1-nitropyrene affects cellular iron ion homeostasis] which results in increased abundance of Iron], in Placenta, Cell Line, Tumor (PMID 37993079)
- ferrostatin-1 inhibits the reaction [[1-nitropyrene affects cellular iron ion homeostasis] which results in increased abundance of Iron], in Trophoblasts, Cell Line, Transformed (PMID 37993079)
- ferrostatin-1 inhibits the reaction [[1-nitropyrene affects cellular iron ion homeostasis] which results in increased abundance of Iron], in Placenta, Cell Line, Tumor (PMID 37993079)
- 1-nitropyrene results in decreased cellular metabolic process, in Trophoblasts, Cell Line, Transformed (PMID 37993079)
- 1-nitropyrene results in decreased cellular metabolic process, in Placenta, Cell Line, Tumor (PMID 37993079)
- ferrostatin-1 inhibits the reaction [1-nitropyrene results in decreased cellular metabolic process], in Trophoblasts, Cell Line, Transformed (PMID 37993079)
- ferrostatin-1 inhibits the reaction [1-nitropyrene results in decreased cellular metabolic process], in Placenta, Cell Line, Tumor (PMID 37993079)
- 1-nitropyrene results in increased ferroptosis, in Trophoblasts, Cell Line, Transformed (PMID 37993079)
- 1-nitropyrene results in increased ferroptosis, in Placenta, Cell Line, Tumor (PMID 37993079)
- CYP1B1 protein promotes the reaction [1-nitropyrene results in increased ferroptosis], in Trophoblasts, Cell Line, Transformed (PMID 37993079)
- CYP1B1 protein promotes the reaction [1-nitropyrene results in increased ferroptosis], in Placenta, Cell Line, Tumor (PMID 37993079)
- ferrostatin-1 inhibits the reaction [1-nitropyrene results in increased ferroptosis], in Trophoblasts, Cell Line, Transformed (PMID 37993079)
- ferrostatin-1 inhibits the reaction [1-nitropyrene results in increased ferroptosis], in Placenta, Cell Line, Tumor (PMID 37993079)
- 1-nitropyrene affects glutathione metabolic process, in Lung, Cell Line, Tumor (PMID 28633978)
- 1-nitropyrene affects glutathione metabolic process, in Trophoblasts, Cell Line, Transformed (PMID 37993079)
- 1-nitropyrene affects glutathione metabolic process, in Placenta, Cell Line, Tumor (PMID 37993079)
- [1-nitropyrene affects glutathione metabolic process] which results in decreased abundance of Glutathione, in Lung, Cell Line, Tumor (PMID 28633978)
- [1-nitropyrene affects glutathione metabolic process] which results in decreased abundance of Glutathione, in Trophoblasts, Cell Line, Transformed (PMID 37993079)
- [1-nitropyrene affects glutathione metabolic process] which results in decreased abundance of Glutathione, in Placenta, Cell Line, Tumor (PMID 37993079)
- CYP1B1 protein promotes the reaction [[1-nitropyrene affects glutathione metabolic process] which results in decreased abundance of Glutathione], in Trophoblasts, Cell Line, Transformed (PMID 37993079)
- CYP1B1 protein promotes the reaction [[1-nitropyrene affects glutathione metabolic process] which results in decreased abundance of Glutathione], in Placenta, Cell Line, Tumor (PMID 37993079)
- ferrostatin-1 inhibits the reaction [[1-nitropyrene affects glutathione metabolic process] which results in decreased abundance of Glutathione], in Trophoblasts, Cell Line, Transformed (PMID 37993079)
- ferrostatin-1 inhibits the reaction [[1-nitropyrene affects glutathione metabolic process] which results in decreased abundance of Glutathione], in Placenta, Cell Line, Tumor (PMID 37993079)
- 1-nitropyrene affects lipid oxidation, in Trophoblasts, Cell Line, Transformed (PMID 37993079)
- 1-nitropyrene affects lipid oxidation, in Placenta, Cell Line, Tumor (PMID 37993079)
- [1-nitropyrene affects lipid oxidation] which results in increased abundance of Malondialdehyde, in Trophoblasts, Cell Line, Transformed (PMID 37993079)
- [1-nitropyrene affects lipid oxidation] which results in increased abundance of Malondialdehyde, in Placenta, Cell Line, Tumor (PMID 37993079)
- CYP1B1 protein promotes the reaction [[1-nitropyrene affects lipid oxidation] which results in increased abundance of Malondialdehyde], in Trophoblasts, Cell Line, Transformed (PMID 37993079)
- CYP1B1 protein promotes the reaction [[1-nitropyrene affects lipid oxidation] which results in increased abundance of Malondialdehyde], in Placenta, Cell Line, Tumor (PMID 37993079)
- ferrostatin-1 inhibits the reaction [[1-nitropyrene affects lipid oxidation] which results in increased abundance of Malondialdehyde], in Trophoblasts, Cell Line, Transformed (PMID 37993079)
- ferrostatin-1 inhibits the reaction [[1-nitropyrene affects lipid oxidation] which results in increased abundance of Malondialdehyde], in Placenta, Cell Line, Tumor (PMID 37993079)
- 1-nitropyrene affects mitochondrion organization, in Bronchi, Epithelial Cells (PMID 29078374)
- 1-nitropyrene results in decreased mitochondrion organization, in Trophoblasts, Cell Line, Transformed, Mitochondria (PMID 37993079)
- [1-nitropyrene results in increased negative regulation of mitotic cell cycle phase transition] which results in increased mitotic S phase, in Lung, Cell Line, Tumor (PMID 28633978)
- 1-nitropyrene results in increased negative regulation of mitotic cell cycle phase transition, in Lung, Cell Line, Tumor (PMID 28633978)
- 1-nitropyrene results in increased negative regulation of protein import into nucleus, in Lung, Cell Line, Tumor (PMID 28633978)
- [1-nitropyrene results in increased negative regulation of protein import into nucleus] which affects the localization of NFE2L2 protein, in Lung, Cell Line, Tumor (PMID 28633978)
- 1-nitropyrene results in increased positive regulation of apoptotic process, in Lung, Cell Line, Tumor (PMID 28633978)
- 1-nitropyrene results in decreased positive regulation of cell population proliferation, in Lung, Cell Line, Tumor (PMID 28633978)
- 1-nitropyrene results in increased positive regulation of cytokine production involved in inflammatory response, in Lung, Cell Line, Tumor (PMID 28633978)
- 1-nitropyrene results in increased positive regulation of cytosolic calcium ion concentration, in Bronchi, Epithelial Cells, Cell Line (PMID 24904980)
- carazolol inhibits the reaction [1-nitropyrene results in increased positive regulation of cytosolic calcium ion concentration], in Bronchi, Epithelial Cells, Cell Line (PMID 24904980)
- 1-nitropyrene affects positive regulation of interleukin-8 production, in Bronchi, Epithelial Cells, Cell Line (PMID 23458896)
- 1-nitropyrene promotes the reaction [Poly I-C affects positive regulation of interleukin-8 production], in Bronchi, Epithelial Cells, Cell Line (PMID 23458896)
- 1-nitropyrene results in increased positive regulation of phosphatidylinositol 3-kinase signaling, in Lung, Cell Line, Tumor (PMID 28633978)
- 1-nitropyrene results in increased positive regulation of protein kinase B signaling, in Lung, Cell Line, Tumor (PMID 28633978)
- 1-nitropyrene results in increased positive regulation of reactive oxygen species biosynthetic process, in Lung, Cell Line, Tumor (PMID 28633978)
- 1-nitropyrene results in increased reactive oxygen species biosynthetic process, in Bronchi, Epithelial Cells (PMID 29078374)
- 3-methyladenine inhibits the reaction [1-nitropyrene results in increased reactive oxygen species biosynthetic process], in Bronchi, Epithelial Cells (PMID 29078374)
- Taurine promotes the reaction [3-methyladenine inhibits the reaction [1-nitropyrene results in increased reactive oxygen species biosynthetic process]], in Bronchi, Epithelial Cells (PMID 29078374)
- 1-nitropyrene affects reactive oxygen species metabolic process, in Trophoblasts, Cell Line, Transformed, Intracellular Space (PMID 37993079)
- [1-nitropyrene affects reactive oxygen species metabolic process] which results in increased abundance of Reactive Oxygen Species, in Trophoblasts, Cell Line, Transformed, Intracellular Space (PMID 37993079)
- 1-nitropyrene results in increased reactive oxygen species metabolic process, in Bronchi, Epithelial Cells, Cell Line (PMID 12730081)
- CYP1B1 protein promotes the reaction [[1-nitropyrene affects reactive oxygen species metabolic process] which results in increased abundance of Reactive Oxygen Species], in Trophoblasts, Cell Line, Transformed, Intracellular Space (PMID 37993079)
- 1-nitropyrene affects regulation of mitochondrial membrane potential, in Bronchi, Epithelial Cells (PMID 29078374)
- 3-methyladenine inhibits the reaction [1-nitropyrene affects regulation of mitochondrial membrane potential], in Bronchi, Epithelial Cells (PMID 29078374)
- Taurine promotes the reaction [3-methyladenine inhibits the reaction [1-nitropyrene affects regulation of mitochondrial membrane potential]], in Bronchi, Epithelial Cells (PMID 29078374)
- 1-nitropyrene affects regulation of reactive oxygen species metabolic process, in Bronchi, Epithelial Cells, Cell Line (PMID 23458896)
- 1-nitropyrene results in decreased superoxide dismutase activity, in Trophoblasts, Cell Line, Transformed (PMID 37993079)
- 1-nitropyrene results in decreased superoxide dismutase activity, in Placenta, Cell Line, Tumor (PMID 37993079)
- CYP1B1 protein promotes the reaction [1-nitropyrene results in decreased superoxide dismutase activity], in Trophoblasts, Cell Line, Transformed (PMID 37993079)
- CYP1B1 protein promotes the reaction [1-nitropyrene results in decreased superoxide dismutase activity], in Placenta, Cell Line, Tumor (PMID 37993079)
- ferrostatin-1 inhibits the reaction [1-nitropyrene results in decreased superoxide dismutase activity], in Trophoblasts, Cell Line, Transformed (PMID 37993079)
- ferrostatin-1 inhibits the reaction [1-nitropyrene results in decreased superoxide dismutase activity], in Placenta, Cell Line, Tumor (PMID 37993079)
- 1-nitropyrene results in decreased tube formation, in Trophoblasts, Cell Line, Transformed (PMID 37993079)
- 1-nitropyrene results in decreased tube formation, in Placenta, Cell Line, Tumor (PMID 37993079)
- ferrostatin-1 inhibits the reaction [1-nitropyrene results in decreased tube formation], in Trophoblasts, Cell Line, Transformed (PMID 37993079)
- ferrostatin-1 inhibits the reaction [1-nitropyrene results in decreased tube formation], in Placenta, Cell Line, Tumor (PMID 37993079)
- 1-nitropyrene results in decreased wound healing, spreading of cells, in Trophoblasts, Cell Line, Transformed (PMID 37993079)
- 1-nitropyrene results in decreased wound healing, spreading of cells, in Placenta, Cell Line, Tumor (PMID 37993079)
- CYP1B1 protein inhibits the reaction [1-nitropyrene results in decreased wound healing, spreading of cells], in Trophoblasts, Cell Line, Transformed (PMID 37993079)
- CYP1B1 protein inhibits the reaction [1-nitropyrene results in decreased wound healing, spreading of cells], in Placenta, Cell Line, Tumor (PMID 37993079)
- ferrostatin-1 inhibits the reaction [1-nitropyrene results in decreased wound healing, spreading of cells], in Trophoblasts, Cell Line, Transformed (PMID 37993079)
- ferrostatin-1 inhibits the reaction [1-nitropyrene results in decreased wound healing, spreading of cells], in Placenta, Cell Line, Tumor (PMID 37993079)
